Organism: Mus musculus

Ligands in cell-cell communication lists:
- Rb1 (Retinoblastoma-associated protein): listed by Ding 2016

Receptor: Cdk9
Protein name: Cyclin-dependent kinase 9